Caption: Phenylpropanoid pathway leading to the major classes of flavonoids: chalcones, aurones, flavanones, isoflavones, and coumestans discussed in this article. The carbon numbering schema for chalcone, aurone, and flavanones are marked. Abbreviations not defined in the text: CHI, chalcone isomerase; CHR, chalcone reductase; CHS, chalcone synthase; IFS, isoflavone synthase.
Paper: Integrated Metabolite and Transcript Profiling Identify a Biosynthetic Mechanism for Hispidol in Medicago truncatula Cell Cultures. Mohamed A. Farag, et al. Plant Physiol. 2009 Nov;151(3):1096-1113. PMC2773099, F1
Pathway figure: Phenylpropanoid pathway leading to the major classes of flavonoids: chalcones, aurones, flavanones, isoflavones, and coumestans discussed in this article
